A glycan

## Properties
* Mass: 1559.4
* Composition: (GlcNAc)2 (Man)7

Name of this glycan: (GlcNAc)2 (Man)7
KEGG glycan G05022

## Cross-references
* CCSD
* GlyTouCan: G48630BP
* JCGGDB: JCGG-STR011363
